Automatic matches of the figure's words to Homo sapiens gene names (unchecked): CD40, IFNE, IL10, CD4, IL4, IL21, IL6, IL13

Paper: PMC4986688
Pathway figure: Immune mediators of chronic pelvic pain syndrome
